Integration of the Beta-Catenin-Dependent Wnt Pathway with Integrin Signaling through the Adaptor Molecule Grb2
Integration of the β-Catenin-Dependent Wnt Pathway with Integrin Signaling through the Adaptor Molecule Grb2. Steve P. Crampton, et al. PLoS One. 2009;4(11):e7841. PMC2773007, Figure 8

Grb2 coordinates signaling downstream of integrin/FAK and growth factor receptors to activate rac and jnk. Grb2 also interacts directly with Dvl2 downstream of Wnt/Fz. Pathways converge at the level of transcriptional activation through LEF/TCF.

Automatic matches of the figure's words to Homo sapiens gene names (unchecked): DVL3, DVL2, WNT16, RAC2, RHOG, WNT2B, WNT3A, WNT5B, WNT8A, PTK2, DVL1, LRP6, WNT3, WNT9A, WNT10A, WNT10B, RAC3, WNT11, JUN, MAPK8, MAPK9, WNT1, WNT8B, LRP5, WNT4, WNT9B, RAC1, WNT6, WNT7A, GRB2, WNT5A, MAPK10, WNT7B, WNT2
